GLI3: innate immunity interactions
Curated in InnateDB. Organism: Homo sapiens.

GLI3 interacts with BTRC (physical association). anti tag coimmunoprecipitation, fibroblast, embryonic fibroblast cell line, PMID 16705181; affinity chromatography technology, PMID 16705181; affinity chromatography technology, PMID 16371461
GLI3 interacts with GLI1 (physical association). unspecified method, PMID 2118997; chromatin immunoprecipitation assay, cholangiocarcinoma cell line, PMID 21483830
GLI3 interacts with IRF1 (physical association; GLI3 dna). chromatin immunoprecipitation assay, B cell, plasmacytoma cell line, PMID 20421211
GLI3 interacts with PRDM1 (physical association; GLI3 dna). chromatin immunoprecipitation assay, B cell, plasmacytoma cell line, PMID 20421211
GLI3 interacts with Pias1 (physical association). two hybrid, PMID 14611647